MNXR108683: 4-chlorophenylacetonitrile aminohydrolase

Reaction: 4-chlorophenylacetate + NH4(+) = 4-chlorophenylacetonitrile + 2 H2O
Mass and charge balanced.
EC numbers: 3.5.5.5 (arylacetonitrilase)

The same reaction in each source database:
- KEGG R04140 (4-chlorophenylacetonitrile aminohydrolase): 4-Chlorophenylacetonitrile + 2 H2O <=> 4-Chlorophenylacetate + Ammonia
- MetaCyc 3.5.5.5-RXN: 2 H2O + 4-chlorophenylacetonitrile = ammonium + 4-chlorophenylacetate
- Rhea 20657: 4-chlorophenylacetonitrile + 2 H2O = 4-chlorophenylacetate + NH4(+)
- ModelSEED rxn02891 (4-Chlorophenylacetonitrile aminohydrolase; R04140; arylacetonitrilase; arylacetonitrile aminohydrolase): 2 H2O + 4-Chlorobenzyl cyanide = NH3 + 4-Chlorophenylacetate
- ModelSEED rxn40855: 2 H2O + 4-Chlorobenzyl cyanide = 4-Chlorophenylacetate + NH4+
